6-phosphofructo-2-kinase/fructose-2,6-bisphosphatase 4 (gene PFKFB4, UniProt Q16877, HMDBP00798, locus 3p22-p21); also called 6-phosphofructo-2-kinase, 6PF-2-K/Fru-2,6-P2ase 4, 6PF-2-K/Fru-2,6-P2ase testis-type isozyme, Fructose-2,6-bisphosphatase, PFK/FBPase 4

Organism: Homo sapiens
Type: enzyme
EC: 2.7.1.105, 3.1.3.46
General function: Involved in catalytic activity
Specific function: Synthesis and degradation of fructose 2,6-bisphosphate.
Domains: PGAM (PF00300), 6PF2K (PF01591)

Reactions:
reaction R02731 (experimental data)

Pathways:
Fructose and mannose metabolism (map00051); HIF-1 signaling pathway (map04066)

Associated metabolites:
2-Phosphoglyceric acid; Adenosine triphosphate; D-Fructose 2,6-bisphosphate; ADP; Phosphate; Water; Beta-D-Fructose 6-phosphate; Fructose 6-phosphate

Gene Ontology:
Biological process: small molecule metabolic process; glycolysis; fructose metabolic process; fructose 2,6-bisphosphate metabolic process
Cellular component: cytosol
Function: atp binding; binding; catalytic activity; transferase activity; transferase activity, transferring phosphorus-containing groups; nucleoside binding; purine nucleoside binding; adenyl nucleotide binding; adenyl ribonucleotide binding; phosphotransferase activity, alcohol group as acceptor; phosphofructokinase activity; 6-phosphofructo-2-kinase activity
Molecular function: fructose-2,6-bisphosphate 2-phosphatase activity; ATP binding; 6-phosphofructo-2-kinase activity
Process: metabolic process; small molecule metabolic process; fructose metabolic process; fructose 2,6-bisphosphate metabolic process; alcohol metabolic process; monosaccharide metabolic process; hexose metabolic process

References:
PMID 15489334, PMID 16959974, PMID 8830046, PMID 10095107, PMID 15642344